Organism: Bartonella quintana str. Toulouse
Source: RegPrecise 3
Regulator type: Transcription factor
Regulation mode: repressor
Size: 1 genes in 1 operons
Method: comparative genomics reconstruction; positions are relative to the first gene's start codon

Regulated operons:
Operon mgpS
  Site: GAACAAAAAATGAAT at -60 (score 1.3)
  mgpS (BQ12130): ATP-dependent helicase

Regulon: LexA regulon
Biological process: SOS response
Effector: DNA damage
Regulator family: LexA
Regulator locus tag: BQ06160
Regulog: LexA - Rhizobiales
